Pathway figure: The stimulatory pathway of CD28 and the antagonist effect of CTLA-4 on Th cell activation
Paper: Unravelling the genetic complexity of autoimmune thyroid disease: HLA, CTLA-4 and beyond. M J SIMMONDS, et al. Clin Exp Immunol. 2004 Apr;136(1):1-10. PMC1808990, Fig. 3
Automatic matches of the figure's words to Homo sapiens gene names (unchecked): CTLA4, TRD, TRG, CD28, TRA, TRB

Caption: The stimulatory pathway of CD28 and the antagonist effect of CTLA-4 on Th cell activation. T cell activation occurs via a two stage process. Stage 1 involves generation of a signal via the interaction of a presented antigen with the TCR-CD3 complex. Stage 2 of T cell activation involves a costimulatory signal from CD28 interaction with B7. Regulation of this second stage of T cell activation is provided by a down regulation of T cell activation by CTLA-4. Due to the negative control function of CTLA-4, functional mutations in this gene could increase susceptibility to autoimmune thyroid disease.
